Relations of Homo sapiens KIF19 in Comparative Toxicogenomics Database, through Pathway Commons

KIF19 is affected by Aflatoxin B2 alpha [PMID 30157460]; N-methyl-4-phenylpyridinium [PMID 24810058]; Resveratrol [PMID 23557933]; aflatoxin B1 [PMID 30157460]; benzo[a]pyrene [PMID 27901495, 30157460]; benzo[e]pyrene [PMID 30157460]; butanal [PMID 26079696]; dioxygen [PMID 26516004]; methapyrilene [PMID 30157460]; pentanal [PMID 26079696]; propanal [PMID 26079696]; silicon dioxide [PMID 25895662]; valproic acid [PMID 29154799].